Caption: β- and γ-secretase inhibitors. βAPP-cleaving enzyme 1 (BACE1) is responsible for β-secretase activity and a complex of presenilin, nicastrin, Aph-1, Pen-2, and γ-secretase activity. A major research effort is aimed at reducing amyloid beta (Aβ) production with BACE1 inhibitors and γ-secretase inhibitors and modulators. Inhibition of BACE1 terminates the β-cleavage of amyloid precursor protein (APP), subsequently causing the α- and γ-cleavage of APP. By reducing presenilin, nicastrin, and Aph-1, Pen-2 activity prevents cleavage at the γ position of APP. Both mechanisms force the system towards the nonamyloidogenic pathway.
Paper: Amyloid beta modulators and neuroprotection in Alzheimer’s disease: a critical appraisal. Chandra Sekhar Kuruva, et al. Drug Discov Today. ;22(2):223-233. PMC5344027, F4
Pathway figure: Beta- and Gamma-secretase inhibitors
